# high mobility group protein B4
KEGG ortholog K11297
Symbol: HMGB4

Functional classification:
- KEGG Orthology (KO) > Brite Hierarchies > Protein families: genetic information processing > Chromosome and associated proteins
- Chromosome and associated proteins > Eukaryotic type > Nucleosome assembly factors > HMG (high mobility group) proteins

Genes in model organisms:
- Homo sapiens (human): HMGB4
- Mus musculus (house mouse): Hmgb4
- Rattus norvegicus (rat): Hmgb4l9, Hmgb4, Hmgb4l5

References:
- Catena R et al. HMGB4, a novel member of the HMGB family, is preferentially expressed in the mouse testis and localizes to the basal pole of elongating spermatids. Biol Reprod 80:358-66 (2009) doi:10.1095/biolreprod.108.070243
